Complex: PCGF3-RING1A complex
Species: Homo sapiens
Database: CORUM
Synonyms: PCGF3-RING1 complex
Functions: protein ubiquitination
Purification: coimmunoprecipitation; chromatography technology
Reference: PMID 26151332

Subunits (2):
- PCGF3 (polycomb group ring finger 3): Polycomb group RING finger protein 3
- RING1 (ring finger protein 1): E3 ubiquitin-protein ligase RING1
